Equation: soyasapogenol B 3-O-beta-D-glucuronate + UDP-alpha-D-galactose = soyasaponin III + UDP + H(+)
Left side:
- soyasapogenol B 3-O-beta-D-glucuronate [soyasapogenol B 3-O-β-glucuronate]: CHEBI:62441; formula C36H57O9, charge -1; SMILES CC1(C)C[C@@H](O)[C@]2(C)CC[C@]3(C)C(=CC[C@@H]4[C@@]5(C)CC[C@H](O[C@@H]6O[C@H](C(=O)[O-])[C@@H](O)[C@H](O)[C@H]6O)[C@](C)(CO)[C@@H]5CC[C@]43C)[C@@H]2C1
- UDP-alpha-D-galactose [UDP-α-D-galactose(2−)]: CHEBI:66914; formula C15H22N2O17P2, charge -2; SMILES O=c1ccn([C@@H]2O[C@H](COP(=O)([O-])OP(=O)([O-])O[C@H]3O[C@H](CO)[C@H](O)[C@H](O)[C@H]3O)[C@@H](O)[C@H]2O)c(=O)[nH]1
Right side:
- soyasaponin III [soyasaponin III(1−)]: CHEBI:62911; formula C42H67O14, charge -1; SMILES CC1(C)C[C@@H](O)[C@]2(C)CC[C@]3(C)C(=CC[C@@H]4[C@@]5(C)CC[C@H](O[C@@H]6O[C@H](C(=O)[O-])[C@@H](O)[C@H](O)[C@H]6O[C@@H]6O[C@H](CO)[C@H](O)[C@H](O)[C@H]6O)[C@](C)(CO)[C@@H]5CC[C@]43C)[C@@H]2C1
- UDP [UDP(3−)]: CHEBI:58223; formula C9H11N2O12P2, charge -3; SMILES O=c1ccn([C@@H]2O[C@H](COP(=O)([O-])OP(=O)([O-])[O-])[C@@H](O)[C@H]2O)c(=O)[nH]1
- H(+) [hydron]: CHEBI:15378; formula H, charge 1; SMILES [H+]
Reaction SMILES (left to right): [H][C@]12C/C=C3/[C@]4([H])CC(C)(C)C[C@@H](O)[C@]4(C)CC[C@@]3(C)[C@]1(C)CC[C@]1([H])[C@]2(C)CC[C@H](O[C@@H]2O[C@H](C(=O)[O-])[C@@H](O)[C@H](O)[C@H]2O)[C@]1(C)CO.O=C1C=CN([C@@H]2O[C@H](COP(=O)([O-])OP(=O)([O-])O[C@H]3O[C@H](CO)[C@H](O)[C@H](O)[C@H]3O)[C@@H](O)[C@H]2O)C(=O)N1>>[H][C@]12C/C=C3/[C@]4([H])CC(C)(C)C[C@@H](O)[C@]4(C)CC[C@@]3(C)[C@]1(C)CC[C@]1([H])[C@]2(C)CC[C@H](O[C@@H]2O[C@H](C(=O)[O-])[C@@H](O)[C@H](O)[C@H]2O[C@@H]2O[C@H](CO)[C@H](O)[C@H](O)[C@H]2O)[C@]1(C)CO.O=C1C=CN([C@@H]2O[C@H](COP(=O)([O-])OP(=O)([O-])[O-])[C@@H](O)[C@H]2O)C(=O)N1.[H+]
Status: approved, chemically balanced.

Enzymes curated in Swiss-Prot (1 proteins, 1 organisms):
- Glycine max (Soybean) (Glycine hispida): GmSGT2 (D4Q9Z4; experimental; PMID:20350545)

Literature: PMID:20350545

Enzyme classification: EC 2.4.1.272, soyasapogenol B glucuronide galactosyltransferase
Gene Ontology function: GO:0102240 soyasapogenol B glucuronide galactosyltransferase activity
Cross-references: MetaCyc RXN-12319; KEGG R09753
Rhea entry RHEA:31487.
